Leukocyte cell-cell adhesion mediated by ICAM3 receptor ligand and integrin ITGAL:ITGB2 complex receptor (HUMAN)
GO-CAM causal activity model. Organism: Homo sapiens.
Gene products: ICAM3, ITGAL, ITGB2

Activities:
1. receptor ligand activity, enabled by ICAM3 [PMID 1448173]
   input: integrin alphaL-beta2 complex [PMID 1448173]
   occurs in: plasma membrane [PMID 8459213]
   part of: cell-cell adhesion mediated by integrin (part of leukocyte cell-cell adhesion) [PMID 1448173]
   directly positively regulates (+) step 2 (integrin alphaL-beta2 complex cell adhesion receptor activity)

2. cell adhesion receptor activity, enabled by integrin alphaL-beta2 complex (made of ITGAL, ITGB2) [PMID 1448173]
   occurs in: plasma membrane (part of leukocyte) [PMID 16301335]
   part of: cell-cell adhesion mediated by integrin (part of leukocyte cell-cell adhesion) [PMID 1448173]